Kinetic measurements of one enzymatic reaction
Ips pini: ipsdienol dehydrogenase (EC 1.1.1.386), IDOLDH (G5DGA8). Source: Ipsdienol dehydrogenase (IDOLDH): a novel oxidoreductase important for Ips pini pheromone production (PMID 22101251).
  - forward direction; tissue midgut; rate law Michaelis-Menten; recombinant; pH 7.8, 25 °C; concentration(NADP+) 0.0002 M, Vmax 2.867e-07 ± 7.5e-09 mol s^-1 g^-1, concentration((4R)-Ipsdienol) 3.2e-07 to 1.23e-05 M, Km((4R)-Ipsdienol) 5.8e-07 ± 2.2e-07 M

Reaction: NADP+ + (4R)-Ipsdienol <-> H+ + NADPH + Ipsdienone (SABIO-RK)